Drug: Aminocaproic acid (USP/INN)
KEGG drug D00160
Also called: Epsilon-Aminocaproic acid (JAN); Amicar (TN)

[Properties]
  Formula: C6H13NO2
  Exact mass: 131.0946
  Mol weight: 131.17

[Efficacy]
  Antifibrinolytic, Anti-inflammatory, Plasmin inhibitor

[Targets]
  PLAT
  Plasmin

[Pathways of the targets]
  Complement and coagulation cascades (hsa04610)

[Class]
  Blood modifier agent
  DG02016  Hemostatics
  DG02012  Antifibrinolytic
  DG01540  Plasmin inhibitor

[Products]
  AMINOCAPROIC ACID (ANI Pharmaceuticals), AMINOCAPROIC ACID (Akorn), AMINOCAPROIC ACID (American Health Packaging), AMINOCAPROIC ACID (American Regent), AMINOCAPROIC ACID (American Regent), AMINOCAPROIC ACID (Amneal Pharmaceuticals NY LLC), AMINOCAPROIC ACID (Amneal Pharmaceuticals NY LLC), AMINOCAPROIC ACID (Amneal Pharmaceuticals NY LLC), AMINOCAPROIC ACID (Civica), AMINOCAPROIC ACID (Edenbridge Pharmaceuticals LLC.), AMINOCAPROIC ACID (General Injectables and Vaccines), AMINOCAPROIC ACID (Hospira), AMINOCAPROIC ACID (Leading Pharma), AMINOCAPROIC ACID (Leading Pharma), AMINOCAPROIC ACID (MSN LABORATORIES PRIVATE LIMITED), AMINOCAPROIC ACID (Novadoz Pharmaceuticals LLC), AMINOCAPROIC ACID (TruPharma LLC), AMINOCAPROIC ACID (Versapharm Incorporated), AMINOCAPROIC ACID (VistaPharm), AMINOCAPROIC ACID (Vitruvias Therapeutics), AMINOCAPROIC ACID (airis PHARMA Private Limited)

[Classification]
  Anatomical Therapeutic Chemical (ATC) classification > B BLOOD AND BLOOD FORMING ORGANS > B02 ANTIHEMORRHAGICS > B02A ANTIFIBRINOLYTICS > B02AA Amino acids > B02AA01 Aminocaproic acid
  USP drug classification > Blood Products and Modifiers > Hemostasis Agents > Aminocaproic Acid
  Classification of Japanese OTC drugs > Agents for ophthalmologic use > 62 General eye drops
  Classification of Japanese OTC drugs > Agents for ophthalmologic use > 67 Eyewash
  Risk category of Japanese OTC drugs > Third-class OTC drugs > Inorganic and organic chemicals > Epsilon-Aminocaproic acid
  Drug groups > Blood modifier agent > DG02016  Hemostatics > DG02012  Antifibrinolytic > DG01540  Plasmin inhibitor
  Target-based classification of drugs > Peptidases and inhibitors > Serine peptidases > Chymotrypsin family > PLAT
  Target-based classification of drugs > Peptidases and inhibitors > Serine peptidases > Chymotrypsin family > Plasmin

[Comment]
  Same as: C02378
  ATC code: B02AA01
  Product: D00160<US>

[Cross-references]
  CAS: 60-32-2
  PubChem: 7847228
  PDB-CCD: ACA[PDBj]
  LigandBox: D00160
  NIKKAJI: J1.398F
